ZNF142 (zinc finger protein 142)
Signalling relations curated in SPIKE. Organism: Homo sapiens.

- Interacts with: MAPK14 (Y2H) [PMID 20936779]